Electrical stimulated GLUT4 signalling attenuates critical illness‐associated muscle wasting
Electrical stimulated GLUT4 signalling attenuates critical illness‐associated muscle wasting. Alex B. Addinsall, et al. J Cachexia Sarcopenia Muscle. 2022 Aug;13(4):2162-2174. PMC9397497, F6

Summary of ES regulation of soleus CSA in CIM. Schematic signalling pathway in (A) critical illness, (B) 3 days of short‐term supramaximal ES, and (C) 8 days of long‐term supramaximal ES. Red indicates down regulation. Green indicates upregulation.

Text mining of the figure suggests these Homo sapiens genes: MTOR, TBC1D4, FOXO3
